EC 2.3.1.258: N-terminal methionine Nalpha-acetyltransferase NatE (BRENDA) (part 2 of 2)

Protein in Mycobacterium tuberculosis: rimI (I6YG32) [Hou 2019, Pathak 2016]
Substrates and products in Mycobacterium tuberculosis: the bifunctional enzyme RimI exhibits activity of EC 2.3.1.255 (NatA) and EC 2.3.1.258 (NatE) [Hou 2019]; acetyl-CoA + N-terminal L-methionyl-[ARYFRR] => CoA + H+ + N-terminal Nalpha-acetyl-L-methionyl-[ARYFRR] (DP9 peptide (MARYFRR) is a substrate of NatE, a synthetic peptide) [Pathak 2016]; analysis of substrate preference of RimIMtb: substrate peptide DPC (NatA substrate) is custom synthesized with single residue modifications at its N-terminus to represent substrate specificities of NatE (DP9), NatB (DP10), NatC (DP11), and substrate Leu (DP8) and tested, all the peptides are modified by RimIMtb, substrates and sequences, detailed overview. RimIMtb does acetylate peptides representing N-terminus of GroES, GroEL1, and TsaD proteins, in vitro. Significant specific activity of RimIMtb is observed gainst peptide representing N-terminus of GroES. RimIMtb acetylates DP9 (NatE substrate) 2.1fold better than DPC (NatA substrate). RimIMtb acetylates N-terminus of ribosomal proteins and of neighboring non-ribosomal proteins [Pathak 2016]
Cofactors in Mycobacterium tuberculosis: acetyl-CoA [Hou 2019, Pathak 2016]
KM in Mycobacterium tuberculosis: kinetic analysis of wild-type enzyme and enzyme mutant MtRimIC21A4-153 [Hou 2019]
Specific activity in Mycobacterium tuberculosis: 1300 µmol/min/mg (about, purified recombinant RimI, NatE substrate N-terminal L-methionyl-[ARYFRR], pH 8.0, 25°C) [Pathak 2016]
Function in Mycobacterium tuberculosis: evolution (RimI belongs to the general control non-repressible (GCN5)-related N-acetyltransferase (GNAT) family that carries a conserved Q/RxxGxG/A Ac-CoA-binding motif) [Hou 2019]; structure modeling and molecular docking of RimI, docking of the structure model of MtRimI-Ala-Arg-Tyr-Phe-Arg-Arg (ARYFRR) complex using the crystal structure of the RimI and bisubstrate from Salmonella typhimurium strain LT2 (PDB 2CNM) as template, overview. Structure comparison of wild-type MtRimI and mutant MtRimIC21A4-153 [Hou 2019]; physiological function (RimI, an Nalpha-acetyltransferase in Mycobacterium tuberculosis, is responsible for the acetylation of the alpha-amino group of the N-terminal residue in the ribosomal protein S18. Protein acetylation may be correlated with the pathogenesis of tuberculosis) [Hou 2019]; physiological function (Nalpha-acetylation is a naturally occurring irreversible modification of N-termini of proteins catalyzed by Nalpha-acetyltransferases (NATs)) [Pathak 2016]
Variants in Mycobacterium tuberculosis: generation of mutants MtRimI4-158, MtRimI1-153, MtRimI4-153, MtRimIC21A, and of the final construct MtRimIC21A4-153, MtRimIC21A4-153 has almost identical enzymatic activity compared to MtRimI, indicating insignificant influence of the recombinant variations on enzymatic functions. The 2D 1H-15N heteronuclear single quantum coherence spectrum of tRimIC21A4-153 exhibits wider chemical shift dispersion and favorable peak isolation, indicating that MtRimIC21A4-153 is amendable for further structural determination. Moreover, bio-layer interferometry experiments show that MtRimIC21A4-153 possesses similar micromolar affinity to full-length MtRimI for binding the hexapeptide substrate Ala-Arg-Tyr-Phe-Arg-Arg. Structure comparison of wild-type MtRimI and mutant MtRimIC21A4-153 [Hou 2019]
Subunits in Mycobacterium tuberculosis: secondary structure prediction of MtRimI, overview [Hou 2019]
pH optimum in Mycobacterium tuberculosis: 7.5 (assay at) [Hou 2019]; 8 (assay at) [Pathak 2016]
Temperature optimum in Mycobacterium tuberculosis: 25 °C (assay at) [Hou 2019, Pathak 2016]
Cloning in Mycobacterium tuberculosis: gene rimI, recombinant expression of His-tagged enzyme in Escherichia coli strain BL21(DE3) [Hou 2019]; gene Rv3420c or rimI, recombinant expression of C-terminally His6-tagged enzyme in Escherichia coli [Pathak 2016]
Purification in Mycobacterium tuberculosis: recombinant His-tagged enzyme from Escherichia coli strain BL21(DE3) by nickel affinity chromatography and gel filtration [Hou 2019]; recombinant C-terminally His6-tagged enzyme RimI from Escherichia coli by nickel affinity chromatography and gel filtration [Pathak 2016]
Names used in Mycobacterium tuberculosis: MtRimI [Hou 2019]; Nalpha-acetyltransferase [Hou 2019, Pathak 2016]; RimI [Hou 2019, Pathak 2016]; RimI acetyltransferase [Hou 2019, Pathak 2016]; NatE [Pathak 2016]; Rv3420c [Pathak 2016]

Protein in Drosophila melanogaster: studied in [Pimenta-Marques 2008, Ribeiro 2016]
Natural substrates and products in Drosophila melanogaster: acetyl-CoA + an N-terminal-L-methionyl-L-alanyl-[protein] -> an N-terminal-Nalpha-acetyl-L-methionyl-L-alanyl-[protein] + CoA [Pimenta-Marques 2008]; acetyl-CoA + an N-terminal-L-methionyl-L-leucyl-[protein] -> an N-terminal-Nalpha-acetyl-L-methionyl-L-leucyl-[protein] + CoA [Pimenta-Marques 2008]; acetyl-CoA + an N-terminal-L-methionyl-L-lysyl-[protein] -> an N-terminal-Nalpha-acetyl-L-methionyl-L-lysyl-[protein] + CoA [Pimenta-Marques 2008]; acetyl-CoA + an N-terminal-L-methionyl-L-phenylalanyl-[protein] -> an N-terminal-Nalpha-acetyl-L-methionyl-L-phenylalany-[protein] + CoA [Pimenta-Marques 2008]; acetyl-CoA + an N-terminal-L-methionyl-L-seryl-[protein] -> an N-terminal-Nalpha-acetyl-L-methionyl-L-seryl-[protein] + CoA [Pimenta-Marques 2008]; acetyl-CoA + an N-terminal-L-methionyl-L-threonyl-[protein] -> an N-terminal-Nalpha-acetyl-L-methionyl-L-threonyl-[protein] + CoA [Pimenta-Marques 2008]; acetyl-CoA + an N-terminal-L-methionyl-L-tyrosyl-[protein] -> an N-terminal-Nalpha-acetyl-L-methionyl-L-tyrosyl-[protein] + CoA [Pimenta-Marques 2008]; acetyl-CoA + an N-terminal-L-methionyl-L-valyl-[protein] -> an N-terminal-Nalpha-acetyl-L-methionyl-L-valyl-[protein] + CoA [Pimenta-Marques 2008]; acetyl-CoA + an N-terminal-L-methionyl-L-phenylalanyl-L-tyrosyl-[Scc1 protein] -> an N-terminal-Nalpha-acetyl-L-methionyl-L-phenylalanyl-L-tyrosyl-[Scc1 protein] + CoA [Ribeiro 2016]
Function in Drosophila melanogaster: physiological function (the gene san is required in vivo for normal mitosis of different types of somatic cells. In addition, it is also important for the correct resolution of chromosomes. During oogenesis the gene san is not required for germ line mitosis) [Pimenta-Marques 2008]; physiological function (Naa50/San-dependent N-terminal acetylation of Scc1 is potentially important for sister chromatid cohesion during Drosophila wing development. The enzyme is required for the correct interaction between Scc1 and Smc3) [Ribeiro 2016]
Source tissue in Drosophila melanogaster: embryo [Pimenta-Marques 2008]; SCHNEIDER-2 cell [Ribeiro 2016]
Names used in Drosophila melanogaster: Naa50 [Pimenta-Marques 2008]; NAT5 [Pimenta-Marques 2008]; NatE [Pimenta-Marques 2008, Ribeiro 2016]; SAN (separation anxiety, gene name) [Pimenta-Marques 2008]; Naa50/San (catalytic subunit of NatE) [Ribeiro 2016]

Protein in Saccharomyces cerevisiae ATCC 204508: NAT5 (Q08689), NAA10 (P41227), NAT1 (P12945) (NatE complex subunits Naa50, Naa10 (ARD1), and Naa15 (Nat1)) [Lyon 2019]; NAT5 (Q08689), ARD1 (P07347), NAT1 (P12945) (NatE complex subunits Naa50, Naa10 (ARD1), and Naa15 (Nat1)) [Deng 2019]
Substrates and products in Saccharomyces cerevisiae ATCC 204508: N-terminal acetylation (NTA) is an irreversible protein modification [Lyon 2019]

Protein in Mycobacterium tuberculosis ATCC 25618 / Mycobacterium tuberculosis H37Rv: rimI (I6YG32) [Hou 2019, Pathak 2016]
Substrates and products in Mycobacterium tuberculosis ATCC 25618 / Mycobacterium tuberculosis H37Rv: the bifunctional enzyme RimI exhibits activity of EC 2.3.1.255 (NatA) and EC 2.3.1.258 (NatE) [Hou 2019]

Protein in Schizosaccharomyces pombe 972 / Schizosaccharomyces pombe ATCC 24843: studied in [Lyon 2019, Deng 2019]
Substrates and products in Schizosaccharomyces pombe 972 / Schizosaccharomyces pombe ATCC 24843: N-terminal acetylation (NTA) is an irreversible protein modification [Lyon 2019]

References:
[Pimenta-Marques 2008] Pimenta-Marques, A.; Tostoes, R.; Marty, T.; Barbosa, V.; Lehmann, R.; Martinho, R. Differential requirements of a mitotic acetyltransferase in somatic and germ line cells (2008), Dev. Biol., 323, 197-206.
[Ribeiro 2016] Ribeiro, A.L.; Silva, R.D.; Foyn, H.; Tiago, M.N.; Rathore, O.S.; Arnesen, T.; Martinho, R.G. Naa50/San-dependent N-terminal acetylation of Scc1 is potentially important for sister chromatid cohesion (2016), Sci. Rep., 6, 39118.
[Hou 2019] Hou, M.; Zhuang, J.; Fan, S.; Wang, H.; Guo, C.; Yao, H.; Lin, D.; Liao, X. Biophysical and functional characterizations of recombinant RimI acetyltransferase from Mycobacterium tuberculosis (2019), Acta Biochim. Biophys. Sin. (Shanghai), 51, 960-968 .
[Pathak 2016] Pathak, D.; Bhat, A.; Sapehia, V.; Rai, J.; Rao, A. Biochemical evidence for relaxed substrate specificity of Nalpha-acetyltransferase (Rv3420c/rimI) of Mycobacterium tuberculosis (2016), Sci. Rep., 6, 28892 .
[Lyon 2019] Lyon, G. From molecular understanding to organismal biology of N-terminal acetyltransferases (2019), Structure, 27, 1053-1055 .
[Deng 2019] Deng, S.; Magin, R.; Wei, X.; Pan, B.; Petersson, E.; Marmorstein, R. Structure and mechanism of acetylation by the N-terminal dual enzyme NatA/Naa50 complex (2019), Structure, 27, 1057-1070.e4 .